SNRPEP4 (Homo sapiens): relations recorded in Comparative Toxicogenomics Database

SNRPEP4 is affected by aristolochic acid A [PMID 33212167].